MNXR122768: RXN-9346.c

Reaction: ubiquinone-8 (MNXM1368798) + a reduced two electron carrier (MNXM36) = ubiquinol-8 (MNXM191) + Acceptor (MNXM8975)
Not balanced or not checked.

The same reaction in each source database:
- MetaCyc RXN-9346: ubiquinol-8 + an oxidized electron carrier = ubiquinone-8 + a reduced two electron carrier
- ModelSEED rxn25512 (RXN-9346.c): Ubiquinol-8 + Acceptor = Ubiquinone-8 + Donor-H2
